Organism: Mus musculus
Source: miRTarBase
Content: experimentally tested microRNA to target interactions; genes are those of the organism named

Weak evidence from HITS-CLIP聽, PMID 24038734 (1):
Mapk8ip2

microRNA: hsa-miR-8057
